Relations of Homo sapiens ASPN in Comparative Toxicogenomics Database, through Pathway Commons
Pathway Commons computed the links between genes from records about chemicals. Many just mean that two genes share a chemical or a treatment in the cited papers.

ASPN has its expression controlled by INS [PMID 28628672].
ASPN is affected by 17beta-estradiol [PMID 20660070, 22574217]; 3-isobutyl-1-methyl-7H-xanthine [PMID 28628672]; CGP 52608 [PMID 28238834]; bisphenol A [PMID 28628672]; calcitriol [PMID 26485663]; dexamethasone [PMID 28628672]; doxorubicin [PMID 29803840]; entinostat [PMID 27188386]; indometacin [PMID 28628672]; methylmercury chloride [PMID 27188386, 28001369]; progesterone [PMID 20660070, 21795739]; testosterone enanthate [PMID 17440010]; triadimefon [PMID 26705709]; valproic acid [PMID 29154799].
ASPN is in a complex with RORA.